L-rhamnose degradation in Salmonella newport (strain SL254)

Class: Carbohydrate degradation

Sub-pathway: glycerone phosphate from L-rhamnose
Step 1 of 3: L-rhamnose isomerase, gene rhaA (SNSL254_A4329), UniProt B4SZZ1, EC 5.3.1.14
  L-rhamnopyranose = L-rhamnulose [RHEA:23160]
  Cofactors: Mn(2+)
  Location: Cytoplasm
  Function: Catalyzes the interconversion of L-rhamnose and L-rhamnulose.
  Evidence for the pathway: by sequence model
Step 2 of 3: Rhamnulokinase, gene rhaB (SNSL254_A4330), UniProt B4SZZ2, EC 2.7.1.5
  L-rhamnulose + ATP = L-rhamnulose 1-phosphate + ADP + H(+) [RHEA:20117]
  Cofactors: Mg(2+)
  Function: Involved in the catabolism of L-rhamnose (6-deoxy-L-mannose). Catalyzes the transfer of the gamma-phosphate group from ATP to the 1-hydroxyl group of L-rhamnulose to yield L-rhamnulose 1-phosphate.
  Evidence for the pathway: by sequence model
Step 3 of 3: Rhamnulose-1-phosphate aldolase, gene rhaD (SNSL254_A4328), UniProt B4SZZ0, EC 4.1.2.19
  L-rhamnulose 1-phosphate = (S)-lactaldehyde + dihydroxyacetone phosphate [RHEA:19689]
  Cofactors: Zn(2+)
  Location: Cytoplasm
  Function: Catalyzes the reversible cleavage of L-rhamnulose-1-phosphate to dihydroxyacetone phosphate (DHAP) and L-lactaldehyde.
  Evidence for the pathway: by sequence model
